Reaction class: N1a-N1b:*-C1c:C5a-C5a
KEGG reaction class RC00379 (atom-type changes at the reaction centre, the different atoms and the matched atoms)

## Substrate-product pairs
* Urea / Allantoate
* Urea / (S)-Ureidoglycolate
* [Peptide]-amide / [Peptide]-(2S)-2-hydroxyglycine
* 1-(5'-Phosphoribosyl)-5-amino-4-imidazolecarboxamide / 1-(5'-Phosphoribosyl)-5-amino-4-(N-succinocarboxamide)-imidazole

## Reactions
* (S)-Ureidoglycolate <=> Glyoxylate + Urea (R00776)
* Allantoate + H2O <=> (S)-Ureidoglycolate + Urea (R02422)
* [Peptide]-(2S)-2-hydroxyglycine <=> [Peptide]-amide + Glyoxylate (R03874)
* 1-(5'-Phosphoribosyl)-5-amino-4-(N-succinocarboxamide)-imidazole <=> Fumarate + 1-(5'-Phosphoribosyl)-5-amino-4-imidazolecarboxamide (R04559)

## Pathways
* Purine metabolism (rn00230)
* Metabolic pathways (rn01100)
* Biosynthesis of secondary metabolites (rn01110)
* Microbial metabolism in diverse environments (rn01120)

## Orthologs
* allantoicase [EC:3.5.3.4] (K01477)
* ureidoglycolate lyase [EC:4.3.2.3] (K01483)
* adenylosuccinate lyase [EC:4.3.2.2] (K01756)
* peptidylamidoglycolate lyase [EC:4.3.2.5] (K18200)
